Organism: Homo sapiens

Regulation collected from pathway and interaction resources:
1. AR (Androgen receptor) regulates transcription of [this gene product] [HTRIdb; PMID 20610535]

Intercellular roles and location: intracellular, receptor, transmembrane

Target: ATP6V0A1
Identifier: Q93050
Protein name: V-type proton ATPase 116 kDa subunit a 1